Relations of Homo sapiens MRPL51 in Comparative Toxicogenomics Database, through Pathway Commons
Pathway Commons computed the links between genes from records about chemicals. Many just mean that two genes share a chemical or a treatment in the cited papers.

MRPL51 has its expression controlled by INS [PMID 28628672].
MRPL51 has its state changed by AQP7 [PMID 11972053, 32406909]; AQP9 [PMID 11972053, 19341753, 32406909]; AS3MT [PMID 28537708, 32406909]; CTSL [PMID 23968587, 32406909]; GSTO1 [PMID 16930657, 32406909]; PNP [PMID 12928150, 19248796, 32406909]; SLCO1B1 [PMID 16479312, 32406909].
MRPL51 is affected by 3-isobutyl-1-methyl-7H-xanthine [PMID 28628672]; aristolochic acid A [PMID 33212167]; arsenite(3-) [PMID 32406909]; bisphenol F [PMID 28628672]; cadmium atom [PMID 35301059]; chloropicrin [PMID 26352163]; copper(II) sulfate [PMID 19549813]; dexamethasone [PMID 28628672]; dicrotophos [PMID 28302478]; doxorubicin [PMID 29803840]; indometacin [PMID 28628672]; lead(0) [PMID 28903495]; leflunomide [PMID 28988120, 29427785]; lipopolysaccharide [PMID 31059760]; nickel atom [PMID 23195993]; paracetamol [PMID 31059760]; ribonucleotide; sodium arsenite [PMID 34032870]; valproic acid [PMID 29154799].
MRPL51 is in a complex with G3BP1.